Glra1+Glrb
Organism: Mus musculus

Ligands in cell-cell communication lists:
Slc6a5+Shmt1: listed by CellChatDB v2; Glycine signalling; non-protein signaling; PMID 9131721
Slc6a5+Shmt2: listed by CellChatDB v2; Glycine signalling; non-protein signaling; PMID 9131721
Slc6a9+Shmt1: listed by CellChatDB v2; Glycine signalling; non-protein signaling; PMID 9131721
Slc6a9+Shmt2: listed by CellChatDB v2; Glycine signalling; non-protein signaling; PMID 9131721